Caption: The proposed pathway of step-wise polymerisation through oligomeric intermediates 4[n], 5[n], 6[n].
Paper: Synthesis of Optically and Redox Active Polyenaminones from Diamines and α,α’-Bis[(dimethylamino)methylidene]cyclohexanediones. Urša Štanfel, et al. Polymers (Basel). 2022 Oct;14(19):4120. PMC9573701, SF2
Pathway figure: Synthesis of Optically and Redox Active Polyenaminones from Diamines and A,A’-Bis[(dimethylamino)methylidene]cyclohexanediones
